L-proline degradation into L-glutamate in Bacillus subtilis (strain 168)

Class: Amino-acid degradation

Sub-pathway: L-glutamate from L-proline
Step 1 of 2: Proline dehydrogenase 1, gene fadM (BSU32850), UniProt O32179, EC 1.5.5.2
  L-proline + a quinone = (S)-1-pyrroline-5-carboxylate + a quinol + H(+) [RHEA:23784]
  Cofactors: FAD
  Function: Converts proline to 1-pyrroline-5-carboxylate in the first step of proline degradation.
  Evidence for the pathway: by similarity
Step 1 of 2: Proline dehydrogenase 2, gene putB (BSU03200), UniProt P94390, EC 1.5.5.2
  L-proline + a quinone = (S)-1-pyrroline-5-carboxylate + a quinol + H(+) [RHEA:23784] PMID:22139509
  Cofactors: FAD
  Evidence for the pathway: experimental (PMID:22139509)
Step 2 of 2: 1-pyrroline-5-carboxylate dehydrogenase 2, gene putC (BSU03210), UniProt P94391, EC 1.2.1.88
  L-glutamate 5-semialdehyde + NAD(+) + H2O = L-glutamate + NADH + 2 H(+) [RHEA:30235]
  Function: Oxidizes L-glutamate 5-semialdehyde (the open-chain tautomer of 1-pyrroline-5-carboxylate/P5C) to L-glutamate in the second step of proline degradation (By similarity). Important for the use of proline as a sole carbon and energy source or a sole nitrogen source (PubMed:22139509).
  Evidence for the pathway: experimental (PMID:22139509)
Step 2 of 2: 1-pyrroline-5-carboxylate dehydrogenase, gene rocA (BSU37780), UniProt P39634, EC 1.2.1.88
  L-glutamate 5-semialdehyde + NAD(+) + H2O = L-glutamate + NADH + 2 H(+) [RHEA:30235]
  Function: Oxidizes L-glutamate 5-semialdehyde (the open-chain tautomer of 1-pyrroline-5-carboxylate/P5C) to L-glutamate in the second step of proline degradation.
